CASP1+NAIP+NLRC4+PYCARD
Organism: Homo sapiens
Identifier: complex of P29466_Q13075_Q9NPP4_Q9ULZ3

Regulation collected from pathway and interaction resources:
EIF2AK2 (Interferon-induced, double-stranded RNA-activated protein kinase) activates CASP1+NAIP+NLRC4+PYCARD [SIGNOR; PMID 22801494]

Intercellular roles and location: intracellular